ModelSEED biochemistry: compounds

2-(2,4,5-Trimethoxyphenyl)-5,6,7,8-tetramethoxy-4H-1-benzopyran-4- one (cpd10638): formula C22H24O9, charge 0, mass 432.0; SMILES COc1cc(OC)c(-c2cc(=O)c3c(OC)c(OC)c(OC)c(OC)c3o2)cc1OC; InChIKey GQZBZQRNQGILGI-UHFFFAOYSA-N; synonyms 2-(2,4,5-Trimethoxyphenyl)-5,6,7,8-tetramethoxy-4H-1-benzopyran-4-one; KEGG C14942
2-(2,5-Dimethoxyphenyl)-5,6,7,8-tetramethoxy-4H-1-benzopyran-4-one (cpd10639): formula C21H22O8, charge 0, mass 402.0; SMILES COc1ccc(OC)c(-c2cc(=O)c3c(OC)c(OC)c(OC)c(OC)c3o2)c1; InChIKey FJNLODZIVSPGBA-UHFFFAOYSA-N; KEGG C14943
2-(3,5-Dimethoxyphenyl)-5,6,7,8-tetramethoxy-4H-1-benzopyran-4-one (cpd10640): formula C21H22O8, charge 0, mass 402.0; SMILES COc1cc(OC)cc(-c2cc(=O)c3c(OC)c(OC)c(OC)c(OC)c3o2)c1; InChIKey ADBLJUDPXDJMMK-UHFFFAOYSA-N; KEGG C14944
3-Methoxy-16-methyl-estra-2,5(10)-diene-16beta,17beta-diol (cpd10641): formula C20H30O3, charge 0, mass 318.0; SMILES COC1=CCC2=C(CC[C@@H]3[C@@H]2CC[C@]2(C)[C@@H](O)[C@@](C)(O)C[C@@H]32)C1; InChIKey JDNSLVADAHWSEE-NADOGSGZSA-N; KEGG C14945
1-Dehydro-15alpha-hydroxytestololactone (cpd10642): formula C19H24O4, charge 0, mass 316.0; SMILES C[C@]12C=CC(=O)C=C1CC[C@H]1[C@@H]3[C@@H](O)CC(=O)O[C@@]3(C)CC[C@@H]12; InChIKey YHUCLCNBFMFJFZ-VHBIRMJSSA-N; KEGG C14946
17-Propylestra-1,3,5(10)-triene-3,17beta-diol diacetate (cpd10643): formula C25H34O4, charge 0, mass 398.0; SMILES CCC[C@]1(OC(C)=O)CC[C@H]2[C@@H]3CCc4cc(OC(C)=O)ccc4[C@H]3CC[C@@]21C; InChIKey LQDKHUPZQHCHDD-VAFBSOEGSA-N; KEGG C14947
2-(4-Ethoxyphenyl)-5,6,7,8-tetramethoxy-4H-1-benzopyran-4-one (cpd10644): formula C21H22O7, charge 0, mass 386.0; SMILES CCOc1ccc(-c2cc(=O)c3c(OC)c(OC)c(OC)c(OC)c3o2)cc1; InChIKey UULUTYMORLDHPL-UHFFFAOYSA-N; KEGG C14948
3-[(2,6-Dichlorobenzylidene)amino]-6H-dibenzo[b,d]pyran-6-one (cpd10645): formula C20H11Cl2NO2, charge 0, mass 367.0; SMILES O=c1oc2cc(/N=C/c3c(Cl)cccc3Cl)ccc2c2ccccc12; InChIKey VVHLUWPBNLMWJB-FOKLQQMPSA-N; KEGG C14949
3-[(2,4-Dichlorobenzylidene)amino]-6H-dibenzo[b,d]pyran-6-one (cpd10646): formula C20H11Cl2NO2, charge 0, mass 367.0; SMILES O=c1oc2cc(/N=C/c3ccc(Cl)cc3Cl)ccc2c2ccccc12; InChIKey LHPIPCCMOMTVQL-FOKLQQMPSA-N; KEGG C14950
3-[(2-Chlorobenzylidene)amino]-6H-dibenzo[b,d]pyran-6-one (cpd10647): formula C20H12ClNO2, charge 0, mass 333.0; SMILES O=c1oc2cc(/N=C/c3ccccc3Cl)ccc2c2ccccc12; InChIKey ZKALLZGPPRUEMZ-WSDLNYQXSA-N; KEGG C14951
3-Amino-6H-dibenzo[b,d]pyran-6-one (cpd10648): formula C13H9NO2, charge 0, mass 211.0; SMILES Nc1ccc2c(c1)oc(=O)c1ccccc12; InChIKey YQQVBNFLJJKBGW-UHFFFAOYSA-N; KEGG C14952
2-(3,4,5-Trimethoxyphenyl)-5,6,7,8-tetramethoxy-4H-1-benzopyran-4- one (cpd10649): formula C22H24O9, charge 0, mass 432.0; SMILES COc1cc(-c2cc(=O)c3c(OC)c(OC)c(OC)c(OC)c3o2)cc(OC)c1OC; InChIKey UAELIRBOLQZEAT-UHFFFAOYSA-N; synonyms 2-(3,4,5-Trimethoxyphenyl)-5,6,7,8-tetramethoxy-4H-1-benzopyran-4-one; KEGG C14953
17-Methylandrosta-4,6-diene-3beta,17beta-diol 3-acetate (cpd10650): formula C22H32O3, charge 0, mass 344.0; SMILES CC(=O)O[C@@H]1C=C2C=C[C@@H]3[C@H](CC[C@@]4(C)[C@H]3CC[C@]4(C)O)[C@@]2(C)CC1; InChIKey CGBFTMGKAPXWPF-YRCTWBNTSA-N; KEGG C14954
17beta-(Acetylthio)estra-1,3,5(10)-trien-3-ol acetate (cpd10651): formula C22H28O3S, charge 0, mass 372.0; SMILES CC(=O)Oc1ccc2c(c1)CC[C@@H]1[C@@H]2CC[C@]2(C)[C@@H](SC(C)=O)CC[C@@H]12; InChIKey RVOGPLZAOZWWPL-AANPDWTMSA-N; KEGG C14955
2alpha-Methylandrosterone (cpd10652): formula C20H32O2, charge 0, mass 304.0; SMILES C[C@@H]1C[C@@]2(C)[C@@H](CC[C@@H]3[C@@H]2CC[C@]2(C)C(=O)CC[C@@H]32)C[C@@H]1O; InChIKey FDGQIVOIHOIMNK-URBDGJAYSA-N; synonyms 3alpha-Hydroxy-2alpha-methyl-5alpha-androstan-17-one; KEGG C14956
3beta-(Acetyloxy)-5beta-methyl-6beta-chloroestr-9-en-17-one (cpd10653): formula C21H29ClO3, charge 0, mass 364.0; SMILES CC(=O)O[C@H]1CCC2=C3CC[C@]4(C)C(=O)CC[C@H]4[C@@H]3C[C@@H](Cl)[C@]2(C)C1; InChIKey CLXNUVCBDCPVIW-DROYVCBLSA-N; KEGG C14957
17a-Aza-D-homoandrost-5-en-3beta-ol (cpd10654): formula C19H32NO, charge 1, mass 289.0; SMILES C[C@]12CC[C@H](O)CC1=CC[C@@H]1[C@@H]2CC[C@]2(C)[NH2+]CCC[C@@H]12; InChIKey GWLZIXUQGCRFNW-QSMSVPEVSA-O; KEGG C14958
Estra-1,3,5(10),16-tetraen-3-ol benzoate (cpd10655): formula C25H26O2, charge 0, mass 358.0; SMILES C[C@@]12C=CC[C@H]1[C@@H]1CCc3cc(OC(=O)c4ccccc4)ccc3[C@H]1CC2; InChIKey KHAIFVOAJPIDQL-AHCIIZGASA-N; KEGG C14959
1alpha,5alpha-Dimercaptoandrostane-3alpha,17beta-diol (cpd10656): formula C19H32O2S2, charge 0, mass 356.0; SMILES C[C@]12CC[C@H]3[C@@H](CC[C@@]4(S)C[C@H](O)C[C@H](S)[C@]34C)[C@@H]1CC[C@@H]2O; InChIKey KIBKUPGGOWPDIJ-WEGHJKGXSA-N; KEGG C14960
3beta-Hydroxy-16beta-(hydroxymethyl)-5alpha-androstan-17-one (cpd10657): formula C20H32O3, charge 0, mass 320.0; SMILES C[C@]12CC[C@H](O)C[C@@H]1CC[C@@H]1[C@@H]2CC[C@]2(C)C(=O)[C@@H](CO)C[C@@H]12; InChIKey KQHKUOHLCRQQSG-CZUADDKVSA-N; KEGG C14961
17-Hydroxy-5alpha,17alpha-pregn-1-en-3-one (cpd10658): formula C21H32O2, charge 0, mass 316.0; SMILES CC[C@]1(O)CC[C@H]2[C@@H]3CC[C@H]4CC(=O)C=C[C@]4(C)[C@H]3CC[C@@]21C; InChIKey WPYJZLXFDIBWTK-JJFNZWTKSA-N; KEGG C14962
2-[4-(Acetyloxy)phenyl]-5,6,7,8-tetramethoxy-4H-1-benzopyran-4-one (cpd10659): formula C21H20O8, charge 0, mass 400.0; SMILES COc1c(OC)c(OC)c2c(=O)cc(-c3ccc(OC(C)=O)cc3)oc2c1OC; InChIKey GPKHJXVBFIQGKO-UHFFFAOYSA-N; KEGG C14963
11alpha-Hydroxy-12alpha-methyl-pregn-4-ene-3,20-dione (cpd10660): formula C22H32O3, charge 0, mass 344.0; SMILES CC(=O)[C@H]1CC[C@H]2[C@@H]3CC=C4CC(=O)CC[C@]4(C)[C@H]3[C@H](O)[C@H](C)[C@]12C; InChIKey LRTCANCDNUZVEO-FJKSHLSCSA-N; KEGG C14964
N-(6-Oxo-6H-dibenzo[b,d]pyran-3-yl)methanesulfonamide (cpd10661): formula C14H11NO4S, charge 0, mass 289.0; SMILES CS(=O)(=O)Nc1ccc2c(c1)oc(=O)c1ccccc12; InChIKey QCUCGCOGDWOQNC-UHFFFAOYSA-N; KEGG C14965
17beta-[Bis(2-hydroxyethyl)amino]androst-5-en-3beta-ol (cpd10662): formula C23H40NO3, charge 1, mass 378.0; SMILES C[C@]12CC[C@H]3[C@@H](CC=C4C[C@@H](O)CC[C@@]43C)[C@@H]1CC[C@@H]2[NH+](CCO)CCO; InChIKey IEQZBQLFRAVFHT-FQJIPJFPSA-O; KEGG C14966
1-[2-Bromo-1-(4-chlorophenyl)ethenyl]-2-chlorobenzene (cpd10663): formula C14H9BrCl2, charge 0, mass 327.0; SMILES Clc1ccc(/C(=C/Br)c2ccccc2Cl)cc1; InChIKey QCCRPLPTELVLHD-LCYFTJDESA-N; KEGG C14967
3-(2,4-Cyclopentadien-1-ylidene)pregn-4-en-20-one (cpd10664): formula C26H34O, charge 0, mass 362.0; SMILES CC(=O)[C@H]1CC[C@H]2[C@@H]3CCC4=CC(=C5C=CC=C5)CC[C@]4(C)[C@H]3CC[C@]12C; InChIKey GNDKEWBKRBOJSG-FBQZJRKBSA-N; KEGG C14968
4',6-Dihydroxy-5,7-dimethoxyflavanone (cpd10665): formula C17H16O6, charge 0, mass 316.0; SMILES COc1cc2c(c(OC)c1O)C(=O)CC(c1ccc(O)cc1)O2; InChIKey MWHNXEIHKZWYAX-UHFFFAOYSA-N; synonyms 2,3-Dihydro-6-hydroxy-2-(4-hydroxyphenyl)-5,7-dimethoxy-4H-1- benzopyran-4-one; 2,3-Dihydro-6-hydroxy-2-(4-hydroxyphenyl)-5,7-dimethoxy-4H-1-benzopyran-4-one; KEGG C14969
2alpha-(Hydroxymethyl)-5alpha-androstane-3beta,17beta-diol (cpd10666): formula C20H34O3, charge 0, mass 322.0; SMILES C[C@]12C[C@@H](CO)[C@H](O)C[C@@H]1CC[C@@H]1[C@@H]2CC[C@]2(C)[C@@H](O)CC[C@@H]12; InChIKey GMNUCAFZYMWGOG-GABTWMSCSA-N; KEGG C14970
N-(6-Oxo-6H-dibenzo[b,d]pyran-3-yl)-2,2,2-trifluoroacetamide (cpd10667): formula C15H8F3NO3, charge 0, mass 307.0; SMILES O=C(Nc1ccc2c(c1)oc(=O)c1ccccc12)C(F)(F)F; InChIKey PJDQXNCTFJWTFY-UHFFFAOYSA-N; KEGG C14971
Adopron (cpd10668): formula C18H22O, charge 0, mass 254.0; SMILES C[C@]12CC[C@@H]3c4ccccc4CC[C@H]3[C@@H]1CCC2=O; InChIKey LGHBWDKMGOIZKH-CBZIJGRNSA-N; synonyms 3-Deoxyestrone; Estra-1,3,5(10)-trien-17-one; KEGG C14972
S-(17beta-Hydroxy-3-oxoandrost-4-en-7alpha-yl)propanethioate (cpd10669): formula C22H32O3S, charge 0, mass 376.0; SMILES CCC(=O)S[C@@H]1C=C2CC(=O)CC[C@]2(C)[C@H]2CC[C@]3(C)[C@@H](O)CC[C@H]3[C@H]12; InChIKey LYCKDRQZKQTZDC-MUVPWNSGSA-N; synonyms 17beta-Hydroxy-7alpha-mercaptoandrost-4-en-3-one 7-propionate; KEGG C14973
3-Methoxy-16-methylestra-1,3,5(10)-triene-16beta,17beta-diol 17-acetate (cpd10670): formula C22H30O4, charge 0, mass 358.0; SMILES COc1ccc2c(c1)CC[C@@H]1[C@@H]2CC[C@]2(C)[C@@H](OC(C)=O)[C@@](C)(O)C[C@@H]12; InChIKey AQYZEWWPIBKYCF-BTOHRNCKSA-N; KEGG C14974
D-Homo-17a-oxa-5alpha-androstan-3beta-ol (cpd10671): formula C19H32O2, charge 0, mass 292.0; SMILES C[C@]12CC[C@H](O)C[C@@H]1CC[C@@H]1[C@@H]2CC[C@]2(C)OCCC[C@@H]12; InChIKey VNPJDUYJTSUJJA-JUKXBMAYSA-N; KEGG C14975
3alpha,21-Dihydroxy-D-homo-5beta-pregn-17a(20)-en-11-one (cpd10672): formula C22H34O3, charge 0, mass 346.0; SMILES C[C@]12CC[C@@H](O)C[C@H]1CC[C@@H]1[C@@H]2C(=O)C[C@]2(C)/C(=C/CO)CCC[C@@H]12; InChIKey JTOOMWOXUKJUIP-YMISHOMTSA-N; KEGG C14976
2alpha-(Hydroxymethyl)-17-methyl-5alpha-androstane-3beta,17beta-diol (cpd10673): formula C21H36O3, charge 0, mass 336.0; SMILES C[C@]12C[C@@H](CO)[C@H](O)C[C@@H]1CC[C@@H]1[C@@H]2CC[C@@]2(C)[C@H]1CC[C@]2(C)O; InChIKey FJEQNAVGFPKKSD-KWHXHVTNSA-N; KEGG C14977
17beta-Hydroxy-2alpha-(methoxymethyl)-5alpha-androstan-3-one (cpd10674): formula C21H34O3, charge 0, mass 334.0; SMILES COC[C@@H]1C[C@@]2(C)[C@@H](CC[C@@H]3[C@@H]2CC[C@]2(C)[C@@H](O)CC[C@@H]32)CC1=O; InChIKey TXOICHCTMJMZFA-NSFMUAGPSA-N; KEGG C14978
3beta-Cyclopentyl-5alpha-androstan-17beta-ol (cpd10675): formula C24H40O, charge 0, mass 344.0; SMILES C[C@]12CC[C@H](C3CCCC3)C[C@@H]1CC[C@@H]1[C@@H]2CC[C@]2(C)[C@@H](O)CC[C@@H]12; InChIKey RBCMLWGBXWRMNN-OPKHLUCYSA-N; KEGG C14979
16beta-Methyl-D-homo-17a-oxa-5alpha-androstane-3,17-dione (cpd10676): formula C20H30O3, charge 0, mass 318.0; SMILES C[C@H]1C[C@H]2[C@@H]3CC[C@H]4CC(=O)CC[C@]4(C)[C@H]3CC[C@]2(C)OC1=O; InChIKey AXSURGHMUQGRLH-WTRLJETISA-N; KEGG C14980
3beta-Fluoro-5beta-pregnan-20-one (cpd10677): formula C21H33FO, charge 0, mass 320.0; SMILES CC(=O)[C@H]1CC[C@H]2[C@@H]3CC[C@@H]4C[C@@H](F)CC[C@]4(C)[C@H]3CC[C@]12C; InChIKey QJXBAUPOZIECOH-GRWISUQFSA-N; KEGG C14981
6beta,17-Dimethyl-5alpha-androstane-3beta,17beta-diol (cpd10678): formula C21H36O2, charge 0, mass 320.0; SMILES C[C@@H]1C[C@@H]2[C@H](CC[C@@]3(C)[C@H]2CC[C@]3(C)O)[C@@]2(C)CC[C@H](O)C[C@H]12; InChIKey JGPUZUZZOULXJW-AVFZXLMHSA-N; KEGG C14982
6beta-Hydroxy-D-homo-17a-oxaandrost-4-ene-3,17-dione (cpd10679): formula C19H26O4, charge 0, mass 318.0; SMILES C[C@]12CCC(=O)C=C1[C@H](O)C[C@@H]1[C@@H]2CC[C@]2(C)OC(=O)CC[C@@H]12; InChIKey IBKDBFFTYVJTSO-HKMWUTPMSA-N; KEGG C14983
17-Hydroxy-3-oxo-19-nor-5beta,17alpha-pregnane-21-carboxylic acid, gamma-lactone (cpd10680): formula C21H30O3, charge 0, mass 330.0; SMILES C[C@]12CC[C@H]3[C@@H](CC[C@@H]4CC(=O)CC[C@@H]43)[C@@H]1CC[C@@]21CCC(=O)O1; InChIKey JSXFOYUNEYPEME-PEPVMSLBSA-N; KEGG C14984
6-Hydroxy-4',5,7-trimethoxyflavone (cpd10681): formula C18H16O6, charge 0, mass 328.0; SMILES COc1ccc(-c2cc(=O)c3c(OC)c(O)c(OC)cc3o2)cc1; InChIKey XYHIVQHSXGOAQP-UHFFFAOYSA-N; synonyms 6-Hydroxy-2-(4-methoxyphenyl)-5,7-dimethoxy-4H-1-benzopyran-4-one; KEGG C14985
4'-Hydroxy-5,6,7-trimethoxyflavone (cpd10682): formula C18H16O6, charge 0, mass 328.0; SMILES COc1cc2oc(-c3ccc(O)cc3)cc(=O)c2c(OC)c1OC; InChIKey PJRWXHDCKWSIRU-UHFFFAOYSA-N; synonyms 2-(4-Hydroxyphenyl)-5,6,7-trimethoxy-4H-1-benzopyran-4-one; KEGG C14986
2,3-Dihydroxycyclopentaneundecanoic acid (cpd10683): formula C16H29O4, charge -1, mass 285.0; SMILES O=C([O-])CCCCCCCCCCC1CCC(O)C1O; InChIKey NHWAOBNJSBDJAL-UHFFFAOYSA-M; KEGG C14987
4-Nitroestradiol (cpd10684): formula C18H23NO4, charge 0, mass 316.0; SMILES C[C@]12CC[C@@H]3c4ccc(O)c([N+](=O)[O-])c4CC[C@H]3[C@@H]1CC[C@@H]2O; InChIKey OMZSNIQSXZEIKB-ZHIYBZGJSA-N; synonyms 4-Nitroestra-1,3,5(10)-triene-3,17beta-diol; KEGG C14988
Cyclic-3,20-bis(1,2-ethanediyl acetal)-11alpha-(acetyloxy)-5alpha,6alpha-epoxypregnane-3,20-dione (cpd10685): formula C27H40O7, charge 0, mass 476.0; SMILES CC(=O)O[C@@H]1C[C@]2(C)[C@@H](C3(C)OCCO3)CC[C@H]2[C@@H]2C[C@@H]3O[C@@]34CC3(CC[C@]4(C)[C@H]21)OCCO3; InChIKey RIHYEPXTXIUQGL-IMCUMJJXSA-N; KEGG C14990
3beta,21-Dihydroxy-4,4,14-trimethyl-5alpha-pregn-8-en-20-one (cpd10686): formula C24H38O3, charge 0, mass 374.0; SMILES CC1(C)[C@@H](O)CC[C@]2(C)C3=C(CC[C@@H]12)[C@]1(C)CC[C@H](C(=O)CO)[C@@]1(C)CC3; InChIKey KUZAKLLYYNJTRA-CEGYNPMNSA-N; KEGG C14991